EC 3.4.24.34: neutrophil collagenase (BRENDA) (part 2 of 3)
Reaction: Cleavage of interstitial collagens in the triple helical domain. Unlike EC 3.4.24.7, interstitial collagenase, this enzyme cleaves type III collagen additional information slowly than type I
Source tissue in Homo sapiens: leukocyte (neutrophil) [Hasty 1987, Hasty 1990, Fosang 1994]; leukocyte (polymorphonuclear) [Knäuper 1990]; abdominal aorta aneurysm disease specific cell type (MMP-8 concentrations is significantly raised in abdominal aortic aneurysm compared with normal aorta) [Wilson 2005]; aorta (MMP-8 is localized to mesenchymal cells within the adventitia of the aortic wall) [Wilson 2005]; mesenchyme (MMP-8 is localized to mesenchymal cells within the adventitia of the aortic wall) [Wilson 2005]; 32D cell expression is C/EBP-dependent [Khanna-Gupta 2005]; bronchoalveolar lavage fluid (elevated MMP-8 is a marker of acute lung inflammation, and perhaps a contributor to acute lung injury, but is not necessarily an indicator of a poor outcome) [Fligiel 2006]; polymorphonuclear cell (MMP-8 is expressed in an inducible manner in both pro- and active forms on the surface of polymorphonuclear cell) [Owen 2004]; dentin (MMP-8 is the major collagenase in human dentin) [Sulkala 2007]; tooth [Sulkala 2007, Hedenbjoerk-Lager 2016]; serum (MMP-8 levels are higher in serum from men with cardiovascular disease, e.g. artherosclerosis, and in smokers compared to healthy men, which is correlated with an altered MMP-8/TIMP-1 ratio, overview) [Tuomainen 2007]; periodontium (of smokers and non-smokers, MMP-8 is increased in tissue from smokers, overview) [Liu 2006]; serum [Liu 2006]; HSC-3 cell [Korpi 2008]; OSCC cell [Korpi 2008]; squamous cell carcinoma cell (induced by 4-nitroquinoline N-oxide) [Korpi 2008]; tongue [Korpi 2008]; aorta (matrix metalloproteinase-8 is increased at the site of abdominal aortic aneurysm rupture) [Wilson 2006]; plasma (concentration of circulating MMP-8 is increased in periodontal disease patients compared to healthy controls, overview. Treatment reduces the level by by 35%, overview) [Marcaccini 2009]; brain (MMP-7 is upregulated in the infarcted tissue compared to healthy control areas) [Cuadrado 2009]; selective cell-dependent MMP secretion [Cuadrado 2009]; neutrophil [Williams 2009, Gupta 2015]; peripheral blood [Pradhan-Palikhe 2010]; plasma [Pradhan-Palikhe 2010]; salivary duct cancer cell [Pradhan-Palikhe 2010]; tongue cancer cell [Pradhan-Palikhe 2010]; endothelial cell (infection of human brain microvascular endothelial cells (HBMEC) with Neisseria meningitidis induces an increase in MMP-8 activity) [Schubert-Unkmeir 2010]; HUVEC cell [Fang 2013]; MCF-7 cell [Thirkettle 2013]; MDA-MB-231 cell [Thirkettle 2013]; SK-BR-3 cell [Thirkettle 2013]
Source tissue in Homo sapiens: commercial preparation [Lee 2014, Abu Bakar 2019]; dentin [Hedenbjoerk-Lager 2016]; immunohistochemic analysis in healthy salivary and chronic periodontitis, overview [Gupta 2015]; salivary gland [Gupta 2015]; EAhy 926 cell [Abu Bakar 2019]
Post-translational modification in Homo sapiens: glycoprotein [Hasty 1990]; proteolytic modification (recombinant mutant enzymes are purified in the proenzyme form and all display an apparent molecular mass of 79000 Da, 4-aminophenylmercuric acetate-initiated autolytic processing to the fully activated form of the purified mutants, generation of the 59000 Da active enzyme after removal of the propeptide) [Pelman 2005]
Variants in Homo sapiens: E198A (mutant enzyme is not activated by 4-aminophenylmercuric acetate, no collagen cleavage activity) [Pelman 2005]; N188G (25% decrease in collagen cleavage, 30% decrease in cleavage of (7-methoxycoumarin-4-yl)acetyl-Pro-Leu-Gly-Leu-[3-(2,4-dinitrophenyl)-L-2,3-diaminopropionyl]-Ala-Arg-NH2) [Pelman 2005]; N190L (unstable) [Pelman 2005]; Y189F (88% of wild-type activity with (7-methoxycoumarin-4-yl)acetyl-Pro-Leu-Gly-Leu-[3-(2,4-dinitrophenyl)-L-2,3-diaminopropionyl]-Ala-Arg-NH2. Activity against type I collagen dripps 3fold compared with wild-type enzyme) [Pelman 2005]; genotyping and identification of the MMP8 single nucleotide polymorphism rs11225395, located 0.8 kB 5' of the transcription start site [Pradhan-Palikhe 2010]; E198A (catalytically inactive) [Thirkettle 2013]
Subunits in Homo sapiens: x * 53000, human, deglycosylated enzyme, SDS-PAGE, under reducing conditions, x * 64000-65000, human, SDS-PAGE, x * 85000, human, latent enzyme, SDS-PAGE, under reducing conditions [Knäuper 1990]; x * 79000, recombinant mutant enzymes are purified in the proenzyme form and all display an apparent molecular mass of 79000 Da, SDS-PAGE [Pelman 2005]; molecular dynamic simulations of MMP-8 with and without bound inhibitor, the 144-155 loop of the enzyme undergoes a drastic decrease of mobility once complexed with both enantiomers, S1' subsite structure, overview [Aschi 2007]
Molecular weight in Homo sapiens: 62000 Da (human, PAGE) [Hasty 1990]; 53000 Da (x * 53000, human, deglycosylated enzyme, SDS-PAGE, under reducing conditions, x * 64000-65000, human, SDS-PAGE, x * 85000, human, latent enzyme, SDS-PAGE, under reducing conditions) [Knäuper 1990]; 85000 Da (x * 53000, human, deglycosylated enzyme, SDS-PAGE, under reducing conditions, x * 64000-65000, human, SDS-PAGE, x * 85000, human, latent enzyme, SDS-PAGE, under reducing conditions) [Knäuper 1990]; 79000 Da (x * 79000, recombinant mutant enzymes are purified in the proenzyme form and all display an apparent molecular mass of 79000 Da, SDS-PAGE) [Pelman 2005]
pH optimum in Homo sapiens: 6-7 [Marini 2000]; 7.5 (assay at) [Sulkala 2007, Pochetti 2006, Marcaccini 2009, Williams 2009, Mazzini 2011]; 7.4 (assay at) [Korpi 2008, Flynn 2010, Abu Bakar 2019]; 7.2 (assay at) [Hedenbjoerk-Lager 2016]
pH range in Homo sapiens: 5-8 [Fasciglione 2000]; 5-9 [Marini 2000]
Temperature optimum in Homo sapiens: 25 °C (assay at) [Hasty 1987, Pochetti 2006, Williams 2009]; 37 °C (assay at) [Hasty 1987, Korpi 2008, Mazzini 2011, Flynn 2010, Abu Bakar 2019]; 30 °C (assay at) [Marcaccini 2009]; 22 °C (assay at room temperature) [Hedenbjoerk-Lager 2016]
Thermal stability in Homo sapiens: 37 °C (t1/2 for soluble MMP-8: 7.5 h, membrane-bound MMP-8 retains more than 80% of its activity after 18 h. Binding of MMP-8 to the surface of polymorphonuclear cells promotes stability) [Owen 2004]
Crystal structure in Homo sapiens: crystallized using hanging drop method, space group P2(1)2(1)2(1), cell dimesions a : 33.1 A, b : 68.9 A, c : 70.5 A [Matter 1999]; in complex with a primed and an unprimed-side inhibitor, hanging-drop vapor diffusion, space group P2(1)2(1)2(1), cell dimensions a : 32.98 A, b : 68.67 A, c : 70.49 A [Gavuzzo 2000]; in complex with inhibitor HONH-iBM-L-Ala-Gly-NH2, vapor-diffusion technique, hanging drop [Brandstetter 1998]; MMP-8 in complex with inhibitors (S)- and (R)-alpha-arylsulfonylamino phosphonate, hanging drop vapor diffusion method at 18°C, mixing of 0.0015 ml of protein solution containing 6 mg/mL protein in 5 mM CaCl2, 100 mM NaCl, 0.5 mM ZnCl2, 3 mM MES-NaOH, 0.02% NaN3, pH 6.0, with 0.001 ml of inhibitor solution containing 1 mM inhibitor in 0.2 M MES-NaOH, 20% MeOH, pH 6.0, and 0.005 ml of PEG solution containing 10% m/v PEG 6000, 0.2 M MES-NaOH, 0.02% NaN3, pH 6.0, droplets are concentrated against a reservoir buffer containing 1.6 M sodium phosphate buffer, 0.02% NaN3, pH 6.0, X-ray diffraction structure determination and anaylsis at 1.56-1.94 A resolution [Pochetti 2006]
Cloning in Homo sapiens: recombinant catalytic domains displaying either Phe 79, PheMMP-8 or Met80, MetMMP-8 [Gioia 2002]; MMP-8 and TIMP1 genotyping in head and neck squamous cell carcinoma, overview. The MMP8 genotype does not correlate with survival or MMP-8 level [Pradhan-Palikhe 2010]
Purification in Homo sapiens: from culture supernatant of phorbol myristate acetate stimulated neutrophils, immunoaffinity chromatography [Hasty 1987]; as latent enzyme [Knäuper 1990]; whMMP-8 proenzyme [Gioia 2002]; catalytic domain [Gavuzzo 2000]
Application in Homo sapiens: medicine (design of anticancer or other drugs which should be highly selective for their particular MMP targets) [Brandstetter 2001]; medicine (elevated MMP-8 in bronchoalveolar lavage fluid is a marker of acute lung inflammation, and perhaps a contributor to acute lung injury, but is not necessarily an indicator of a poor outcome) [Fligiel 2006]; biotechnology (human MMP-8 is coupled to epoxy activated silica matrix in an immobilized enzyme reactor which is used for the online screening of known MMP-8 inhibitors in zonal chromatography and inhibition experiments) [Mazzini 2011]; medicine (breast cancer cell lines MCF-7, SKBR-3, and MDA-MB-231 expressing wild-type MMP-8 reveal elevated levels of interleukins IL-6 and IL-8. This increase is mirrored at the mRNA level and is dependent on MMP-8 catalytic activity. Sustained expression of wild-type MMP-8 by breast cancer cells is non-permissive for long-term growth.In long-term culture of transfected MDA-MB-231 cells, expression of wild-type but not E198A mutant MMP-8 is lost, with IL-6 and IL-8 levels returning to base line) [Thirkettle 2013]; diagnostics (correlation of salivary levels of MMP-8 and periodontal parameters of chronic periodontitis establish MMP-8 as a noninvasive marker for the early diagnosis of chronic periodontitis) [Gupta 2015]
Names used in Homo sapiens: MMP-8 [Fasciglione 2000, Arner 1997, Marini 2000, Brandstetter 2001, Gioia 2002, Matter 1999, Gavuzzo 2000, Brandstetter 1998, Wilson 2005, Fligiel 2006, Pelman 2005, Owen 2004, Sulkala 2007, Tuomainen 2007, Liu 2006, Wilson 2006, Pochetti 2006, Aschi 2007, Marcaccini 2009, Williams 2009, Pradhan-Palikhe 2010, Mazzini 2011, Flynn 2010, Schubert-Unkmeir 2010, Hedenbjoerk-Lager 2016]; MMP-8 [Gupta 2015, Abu Bakar 2019]; neutrophil interstitial collagenase [Fasciglione 2000]; neutrophil collagenase [Marini 2000, Gioia 2002]; neutrophil collagenase MMP-8 [Marini 2000]; human neutrophil collagenase [Brandstetter 2001, Brandstetter 1998]; matrix metalloproteinase [Brandstetter 2001]; MetMMP-8 [Gioia 2002]; PheMMP-8 [Gioia 2002]; whMMP-8 [Gioia 2002]; MMP8 [Graf von Roedern 1998]; HNC [Gavuzzo 2000]; metalloproteinase-8 [Owen 2004]; Matrix metalloproteinase-8 [Sulkala 2007, Tuomainen 2007, Liu 2006, Korpi 2008, Wilson 2006, Marcaccini 2009, Pradhan-Palikhe 2010, Gupta 2015, Abu Bakar 2019]; collagenase-2 [Korpi 2008]; MMP-7 [Cuadrado 2009]

Protein in Mus musculus: studied in [Owen 2004, Korpi 2008, Tester 2007, Quintero 2010]; C57BL/6J mice [Gutierrez-Fernandez 2007]; Mmp8 (O70138) [Fang 2013, Lee 2014, Daly 2016, Bian 2016, Atkinson 2016, Han 2016]
Natural substrates and products in Mus musculus: Collagen + H2O -> ? [Korpi 2008]; estrogen receptor alpha + H2O -> ? [Korpi 2008]; estrogen receptor beta + H2O -> ? [Korpi 2008]; expression of MMP-8 is positively associated with improved survival of the patients suffering squamous cell carcinoma of the tongue and the tendency is particularly prominent in females, MMP-8 has a protective, probably estrogen-related, role in mobile tongue carcinoma, overview [Korpi 2008]; epithelial cell-derived neutrophil activating peptide-78 + H2O -> ? (i.e. ENA-78, or CXCL5, a cytokine) [Tester 2007]; interleukin-8 + H2O -> ? [Tester 2007]; LIX + H2O -> ? (a murine ELR+ CXC chemokine) [Tester 2007]; lipopolysaccharide responsiveness and neutrophil chemotaxis in vivo require polymorphonuclear MMP-8 activity, overview [Tester 2007]; macrophage inflammatory protein-1 (MIP-1) alpha + H2O -> ? (membrane-bound MMP-8 is a more potent MIP-1alpha-degrading enzyme than soluble MMP-8) [Quintero 2010]
Substrates and products in Mus musculus: LIX + H2O -> ? (a murine ELR+ CXC chemokine, MMP-8 cleaves the 92-amino acid peptide LIX between Ser-Val at position 4-5 to generate a NH2-terminus at Val5 designated LIX (5-92), the binding site is located on the MMP-8 hemopexin C-domain) [Tester 2007]; no activity with the murine ELR+ CXC chemokines KC, MIP-2, and DCIP-1 [Tester 2007]; Mca-Arg-Pro-Lys-Pro-Val-Glu-Nva-Trp-Arg-Lys(Dnp)-NH2 + H2O -> ? [Bian 2016]; Mca-Lys-Pro-Leu-Gly-Leu-Dap(Dnp)-Ala-Arg-NH2 + H2O -> ? [Bian 2016]
Metals and ions in Mus musculus: Zn2+ (a zinc metalloproteinase) [Daly 2016, Bian 2016]; Ca2+ (required) [Bian 2016]; Zn2+ (a zinc-dependent endopeptidase) [Han 2016]
Activators (+) in Mus musculus: the enzyme expression is induced by estrogen [Korpi 2008]
Inhibitors (-) in Mus musculus: MMP-8 hemopexin C-domain (recombinantly expressed, in excess inhibits the processing of LIX cytokine by blocking the binding site, overview) [Tester 2007]; (3R)-(+)-[2-(4-methoxybenzenesulfonyl)-1,2,3,4-tetrahydroisoquinoline-3-hydroxamate] [Daly 2016]; 2-((4'-morpholino-[1,1'-biphenyl]-4-yl) sulfonyl) benzoic acid [Bian 2016]; benzyl 2-((4'-morpholino-[1,1'-biphenyl]-4-yl) sulfonyl) benzoate [Bian 2016]; benzyl 2-((4-bromophenyl) sulfonyl) benzoate [Bian 2016]; inhibitor syntheses, overview [Bian 2016]; N-hydroxy-2-((4'-morpholino-[1,1'-biphenyl]-4-yl) sulfonyl) benzamide (CAM12, the MMP-8 inhibitor CAM12 causes the same phenotype compared to MMP-8 knockout mice) [Bian 2016]; (3R)-N-hydroxy-2-(4-methoxyphenyl)sulfonyl-3,4-dihydro-1H-isoquinoline-3-carboxamide [Atkinson 2016]; (3R)-1,2,3,4-tetrahydro-N-hydroxy-2-[(4-methoxyphenyl)sulfonyl]-3-isoquinolinecarboxamide (i.e. matrix metalloproteinase-8 Inhibitor I or M8I, administration of the MMP8 inhibitor immediately after reperfusion reduces brain damage) [Han 2016]
Function in Mus musculus: malfunction (MMP-8-/- mice with acute lung injury have greater increases in lung polymorphonuclear neutrophils (PMNs) and macrophage counts, measures of alveolar capillary barrier injury, lung elastance, and mortality than wild-type mice with acute lung injury) [Quintero 2010]; physiological function (MMP-8 inactivates macrophage inflammatory protein-1alpha to reduce acute lung inflammation and injury in mice) [Quintero 2010]; physiological function (aortic rings isolated from MMP8 -/- apoE -/- mice have less endothelial cell sprouting, and endothelial cells in MMP8 -/- apoE -/- mice have a lower ability to migrate into Matrigel plugs and less capacity of proliferation and angiogenesis. MMP8 -/- apoE -/- and MMP8 +/+- apoE -/- mice fed a Western diet for 12 have small lesion size and less endothelial cells within atherosclerotic lesions) [Fang 2013]; physiological function (MMP-8 is upregulated in septic conditions, particularly in microglia. Administration of MMP-8 inhibitor or MMP-8 short hairpin RNA significantly inhibits microglial activation and expression/secretion of TNF-alpha in brain tissue, serum, and cerebrospinal fluid of lipopolysaccharid-induced septic mice) [Lee 2014]; malfunction (ischemia-reperfusion (I/R) injury leads to increased expression of intestinal and systemic MMP8. Inhibition of MMP8 prevents intestinal barrier dysfunction following I/R injury. MMP8-null mice have reduced intestinal permeability to FD-40 compared with wild-type mice. Wild-type mice treated with MMP8 inhibitor also have a significant reduction of intestinal neutrophil infiltration as compared with wild-type mice treated with vehicle. Claudin-3 expression is reduced after I/R injury, relative to the respective sham-treated animals, and this effect is ameliorated by either genetic ablation or pharmacologic inhibition of MMP8. Inhibition of MMP8 decreases neutrophil infiltration in the intestine and lung and prevents intestinal damage, myeloperoxidase activity is reduced, overview) [Daly 2016]; physiological function (role of matrix metalloproteinase-8 (MMP8) as a mediator of injury in intestinal ischemia and reperfusion. MMP8 is induced during intestinal injury) [Daly 2016]; MMP-8 is critical for dexamethasone therapy in alkali-burned corneas under dry eye conditions. The anti-inflammatory effects of Dex are mediated through increased MMP-8 expression [Bian 2016]; physiological function (MMP-8 is a collagen cleaving enzyme, produced by neutrophils and epithelial cells under inflammatory conditions, has been implicated in numerous tissue remodeling processes) [Bian 2016]
Function in Mus musculus: malfunction (juvenile MMP8 null mice have greater mortality and higher bacterial burden than wild-type mice. Leukocyte counts and cytokine concentrations in the peritoneal fluid are increased in the MMP8 null mice relative to the wild-type mice. Peritoneal macrophages from MMP8 null mice have reduced phagocytic capacity compared to wild-type macrophages. There is no quantitative difference in NET formation, but fewer bacteria are adherent to NETs from MMP8 null animals) [Atkinson 2016]; physiological function (matrix metalloproteinase-8 augments bacterial clearance in a juvenile sepsis model. Developmental age influences the role of MMP8 in sepsis, mechanism by which MMP8 influences outcomes in sepsis, analysis of local cytokine response in juvenile wild-type and MMP8 null mice with peritoneal sepsis, overview) [Atkinson 2016]; malfunction (intracerebroventricular microinjection of MMP8-specific shRNA lentivirus reduces the extent of ischemia-induced brain damage, as assessed by infarct volume, neurological score, microglial activation, and TNF-alpha expression. Administration of an MMP8 inhibitor (M8I) immediately after reperfusion reduced brain damage) [Han 2016]; physiological function (neutrophil collagenase matrix metalloproteinase-8 (MMP8) belongs to the MMPs that have important roles in various inflammation-related disorders. MMP8 is a neuroinflammatory mediator in activated microglia by regulating TNF-alpha productivity. Pathogenetic role of MMP8) [Han 2016]
Expression in Mus musculus: up-regulated (MMP8 is induced during intestinal injury) [Daly 2016]; up-regulated (dexamethasone (Dex) significantly increases MMP-8 mRNA transcripts in a concomitant dry eye and corneal alkali burn murine model) [Bian 2016]; up-regulated (MMP8 expression is upregulated in the activated microglia of M/R-challenged brains) [Han 2016]
Localisation in Mus musculus: membrane (membrane-bound MMP-8 accounts for 92% of the matrix metalloproteinase-mediated polymorphonuclear cell surface type I collagenase activity) [Owen 2004]; membrane (membrane-bound MMP-8 is a more potent MIP-1alpha-degrading enzyme than soluble MMP-8) [Quintero 2010]; soluble (membrane-bound MMP-8 is a more potent MIP-1alpha-degrading enzyme than soluble MMP-8) [Quintero 2010]; extracellular [Daly 2016, Han 2016]
Source tissue in Mus musculus: polymorphonuclear cell (TIMP(tissue inhibitor of metalloproteinase)-resistant, active MMP-8 expressed on the surface of activated polymorphonuclear cells is likely to be an important form of MMP-8, regulating the lung inflammation and collagen turnover in vivo) [Owen 2004]; squamous cell carcinoma cell (induced by 4-nitroquinoline N-oxide) [Korpi 2008]; tongue [Korpi 2008]; skin [Gutierrez-Fernandez 2007]; intestine (lipopolysacchride-treated) [Tester 2007]; leukocyte [Tester 2007]; polymorphonuclear cell [Tester 2007]; commercial preparation [Lee 2014]; epithelium (intestinal) [Daly 2016]; ileum [Daly 2016]; intestine (distal ileum, wild-type mice subjected to I/R injury have significantly higher MMP8 serum concentrations compared to sham-treated mice) [Daly 2016]; lung [Daly 2016]; cornea [Bian 2016]; epithelium (corneal) [Bian 2016]; eye [Bian 2016]; macrophage [Atkinson 2016]; neutrophil [Atkinson 2016]; brain (ifMMP8 expression is upregulated in brains with cerebral ischemia) [Han 2016]; microglia [Han 2016]; MMP8 expression is upregulated in the activated microglia of M/R-challenged brains [Han 2016]
Post-translational modification in Mus musculus: proteolytic modification (the pro-MMP-8 is processed to its active form) [Tester 2007]; proteolytic modification (pro-MMP-8 is activated by trypsin cleavage) [Bian 2016]
Variants in Mus musculus: construction of MMP-8 knockout mice by gene targeting, MMP-8-deficient female mice develop tongue squamous cell carcinoma at a significantly higher incidence than wild-type mice exposed to carcinogen 4-nitroquinoline-N-oxide, overview [Korpi 2008]; MMP8-/- mice, of a mixed C57BL/6J/129 background, deficient in collagenase-2/MMP-8 are more susceptible to develop skin cancer compared to wild-type mice, mutant mice show a significant delay in wound closure and an altered inflammatory response in their wounds, with a delay of neutrophil infiltration during the first days and a persistent inflammation at later time points, alterations in the TGF-beta1 signaling pathway and by an apoptosis defect in MMP8-/- mice, phenotype, overview [Gutierrez-Fernandez 2007]; polymorphonuclear cell infiltration towards lipopolysaccharides is abrogated in MMP-8-null mice [Tester 2007]; construction of MMP8-null mice, phenotype of I/R injury mice and non-ischemic mice. Genetic ablation of MMP8 preserves claudin-3 expression [Daly 2016]; topical dexamethasone (Dex)-treated MMP-8 knockout mice in the corneal alkali burn murine model show reduced corneal clarity, increased expression of inflammatory mediators (IL-6, CXCL1, and MMP-1 mRNA) and increased neutrophil infiltration at 2D and 5D compared to Dex-treated wild-type mice. The accumulation of neutrophils is reduced in wounded corneas of MMP-8 knockout mice subjected to the corneal alkali burn murine (CM) model [Bian 2016]; generation of MMP-8 knockout mutant mice. In contrast to septic adult mice, genetic ablation of MMP8 increases mortality following bacterial peritonitis in juvenile mice. This increase in mortality is associated with rexadduced bacterial clearance and reduced NET efficiency. Juvenile MMP8 null mice have greater mortality and higher bacterial burden than wild-type mice. Genetic ablation of MMP8 in juvenile mice increases mortality following sepsis from polymicrobial peritonitis [Atkinson 2016]; enzyme silencing by MMP8-specific shRNA [Han 2016]
Subunits in Mus musculus: x * 85000, Pro-MMP-8, x * 65000, active mature MMP-8 [Tester 2007]
Molecular weight in Mus musculus: 65000 Da (x * 85000, Pro-MMP-8, x * 65000, active mature MMP-8) [Tester 2007]; 85000 Da (x * 85000, Pro-MMP-8, x * 65000, active mature MMP-8) [Tester 2007]
pH optimum in Mus musculus: 7.4 (assay at) [Korpi 2008]; 7.5 (assay at) [Bian 2016]
Temperature optimum in Mus musculus: 37 °C (assay at) [Korpi 2008, Quintero 2010, Bian 2016]
Cloning in Mus musculus: gene MMP8, quantitative real-time PCR enzyme expression analysis [Bian 2016, Han 2016]
Application in Mus musculus: medicine (MMP-8 is critical for dexamethasone therapy in alkali-burned corneas under dry eye conditions. The anti-inflammatory effects of Dex are mediated through increased MMP-8 expression) [Bian 2016]
Names used in Mus musculus: metalloproteinase-8 [Owen 2004]; MMP-8 [Owen 2004, Gutierrez-Fernandez 2007, Tester 2007, Quintero 2010, Bian 2016, Atkinson 2016]; collagenase-2 [Korpi 2008, Gutierrez-Fernandez 2007]; Matrix metalloproteinase-8 [Korpi 2008, Tester 2007, Daly 2016, Atkinson 2016, Han 2016]; polymorphonuclear leukocyte collagenase [Tester 2007]; Matrix metalloproteinase 8 [Daly 2016]; MMP8 [Daly 2016, Han 2016]

References:
[Hasty 1987] Hasty, K.A.; Jeffrey, J.J.; Hibbs, M.S.; Welgus, H.G. The collagen substrate specificity of human neutrophil collagenase (1987), J. Biol. Chem., 262, 10048-10052.
[Hasty 1990] Hasty, K.A.; Pourmotabbed, T.F.; Goldberg, G.I.; Thompson, J.P.; Spinella, D.G.; Stevens, R.M.; Mainardi, C.L. Human neutrophil collagenase. A distinct gene product with homology to other matrix metalloproteinases (1990), J. Biol. Chem., 265, 11421-11424.
[Knäuper 1990] Knäuper, S.; Krämer, S.; Reinke, H.; Tschesche, H. Characterization and activation of procollagenase from human polymorphonuclear leucocytes. N-terminal sequence determination of the proenzyme and various proteolytically activated forms (1990), Eur. J. Biochem., 189, 295-300.
[Fosang 1994] Fosang, A.J.; Last, K.; Neame, P.J.; Murphy, G.; Knäuper, S.; Tschesche, H.; Hughes, C.E.; Caterson, B.; Hardingham, T.E. Neutrophil collagenase (MMP-8) cleaves at the aggrecanase site E373-A374 in the interglobular domain of cartilage aggrecan (1994), Biochem. J., 304, 347-351.
[Fasciglione 2000] Fasciglione, G.F.; Marini, S.; D'Alessio, S.; Politi, V.; Coletta, M. pH- and temperature-dependence of functional modulation in metalloproteinases. A comparison between neutrophil collagenase and gelatinases A and B (2000), Biophys. J., 79, 2138-2149.
[Arner 1997] Arner, E.C.; Decicco, C.P.; Cherney, R.; Tortorella, M.D. Cleavage of native cartilage aggrecan by neutrophil collagenase (MMP-8) is distinct from endogenous cleavage by aggrecanase (1997), J. Biol. Chem., 272, 9294-9299.
[Marini 2000] Marini, S.; Fasciglione, G.F.; de Sanctis, G.; D'Alessio, S.; Politi, V.; Coletta, M. Cleavage of bovine collagen I by neutrophil collagenase MMP-8. Effect of pH on the catalytic properties as compared to synthetic substrates (2000), J. Biol. Chem., 275, 18657-18663.
[Brandstetter 2001] Brandstetter, H.; Grams, F.; Glitz, D.; Lang, A.; Huber, R.; Bode, W.; Krell, H.W.; Engh, R.A. The 1.8-A crystal structure of a matrix metalloproteinase 8-barbiturate inhibitor complex reveals a previously unobserved mechanism for collagenase substrate recognition (2001), J. Biol. Chem., 276, 17405-17412.
[Gioia 2002] Gioia, M.; Fasciglione, G.F.; Marini, S.; D'Alessio, S.; De Sanctis, G.; Diekmann, O.; Pieper, M.; Politi, V.; Tschesche, H.; Coletta, M. Modulation of the catalytic activity of neutrophil collagenase MMP-8 on bovine collagen I. Role of the activation cleavage and of the hemopexin-like domain (2002), J. Biol. Chem., 277, 23123-23130.
[Graf von Roedern 1998] Graf von Roedern, E.; Brandstetter, H.; Engh, R.A.; Bode, W.; Grams, F.; Moroder, L. Bis-substituted malonic acid hydroxamate derivatives as inhibitors of human neutrophil collagenase (MMP8) (1998), J. Med. Chem., 41, 3041-3047.
[Matter 1999] Matter, H.; Schwab, W.; Barbier, D.; Billen, G.; Haase, B.; Neises, B.; Schudok, M.; Thorwart, W.; Schreuder, H.; Brachvogel, V.; Lonze, P.; Weithmann, K.U. Quantitative structure-activity relationship of human neutrophil collagenase (MMP-8) inhibitors using comparative molecular field analysis and X-ray structure analysis (1999), J. Med. Chem., 42, 1908-1920.
[Gavuzzo 2000] Gavuzzo, E.; Pochetti, G.; Mazza, F.; Gallina, C.; Gorini, B.; D'Alessio, S.; Pieper, M.; Tschesche, H.; Tucker, P.A. Two crystal structures of human neutrophil collagenase, one complexed with a primed- and the other with an unprimed-side inhibitor: implications for drug design (2000), J. Med. Chem., 43, 3377-3385.
[Brandstetter 1998] Brandstetter, H.; Engh, R.A.; Von Roedern, E.G.; Moroder, L.; Huber, R.; Bode, W.; Grams, F. Structure of malonic acid-based inhibitors bound to human neutrophil collagenase. A new binding mode explains apparently anomalous data (1998), Protein Sci., 7, 1303-1309.
[Wilson 2005] Wilson, W.R.; Schwalbe, E.C.; Jones, J.L.; Bell, P.R.; Thompson, M.M. Matrix metalloproteinase 8 (neutrophil collagenase) in the pathogenesis of abdominal aortic aneurysm (2005), Br. J. Surg., 92, 828-833.
[Khanna-Gupta 2005] Khanna-Gupta, A.; Zibello, T.; Idone, V.; Sun, H.; Lekstrom-Himes, J.; Berliner, N. Human neutrophil collagenase expression is C/EBP-dependent during myeloid development (2005), Exp. Hematol., 33, 42-52.
[Fligiel 2006] Fligiel, S.E.; Standiford, T.; Fligiel, H.M.; Tashkin, D.; Strieter, R.M.; Warner, R.L.; Johnson, K.J.; Varani, J. Matrix metalloproteinases and matrix metalloproteinase inhibitors in acute lung injury (2006), Hum. Pathol., 37, 422-430.
[Pelman 2005] Pelman, G.R.; Morrison, C.J.; Overall, C.M. Pivotal molecular determinants of peptidic and collagen triple helicase activities reside in the S3 subsite of matrix metalloproteinase 8 (MMP-8): the role of hydrogen bonding potential of ASN188 and TYR189 and the connecting cis bond (2005), J. Biol. Chem., 280, 2370-2377.
[Owen 2004] Owen, C.A.; Hu, Z.; Lopez-Otin, C.; Shapiro, S.D. Membrane-bound matrix metalloproteinase-8 on activated polymorphonuclear cells is a potent, tissue inhibitor of metalloproteinase-resistant collagenase and serpinase (2004), J. Immunol., 172, 7791-7803.
[Sulkala 2007] Sulkala, M.; Tervahartiala, T.; Sorsa, T.; Larmas, M.; Salo, T.; Tjaederhane, L. Matrix metalloproteinase-8 (MMP-8) is the major collagenase in human dentin (2007), Arch. Oral Biol., 52, 121-127.
[Tuomainen 2007] Tuomainen, A.M.; Nyyssoenen, K.; Laukkanen, J.A.; Tervahartiala, T.; Tuomainen, T.P.; Salonen, J.T.; Sorsa, T.; Pussinen, P.J. Serum matrix metalloproteinase-8 concentrations are associated with cardiovascular outcome in men (2007), Arterioscler. Thromb. Vasc. Biol., 27, 2722-2728.
[Liu 2006] Liu, K.Z.; Hynes, A.; Man, A.; Alsagheer, A.; Singer, D.L.; Scott, D.A. Increased local matrix metalloproteinase-8 expression in the periodontal connective tissues of smokers with periodontal disease (2006), Biochim. Biophys. Acta, 1762, 775-780.
[Korpi 2008] Korpi, J.T.; Kervinen, V.; Maeklin, H.; Vaeaenaenen, A.; Lahtinen, M.; Laeaerae, E.; Ristimaeki, A.; Thomas, G.; Ylipalosaari, M.; Astroem, P.; Lopez-Otin, C.; Sorsa, T.; Kantola, S.; Pirilae, E.; Salo, T. Collagenase-2 (matrix metalloproteinase-8) plays a protective role in tongue cancer (2008), Br. J. Cancer, 98, 766-775.
[Wilson 2006] Wilson, W.R.; Anderton, M.; Schwalbe, E.C.; Jones, J.L.; Furness, P.N.; Bell, P.R.; Thompson, M.M. Matrix metalloproteinase-8 and -9 are increased at the site of abdominal aortic aneurysm rupture (2006), Circulation, 113, 438-445.
[Gutierrez-Fernandez 2007] Gutierrez-Fernandez, A.; Inada, M.; Balbin, M.; Fueyo, A.; Pitiot, A.S.; Astudillo, A.; Hirose, K.; Hirata, M.; Shapiro, S.D.; Noel, A.; Werb, Z.; Krane, S.M.; Lopez-Otin, C.; Puente, X.S. Increased inflammation delays wound healing in mice deficient in collagenase-2 (MMP-8) (2007), FASEB J., 21, 2580-2591.
[Pochetti 2006] Pochetti, G.; Gavuzzo, E.; Campestre, C.; Agamennone, M.; Tortorella, P.; Consalvi, V.; Gallina, C.; Hiller, O.; Tschesche, H.; Tucker, P.A.; Mazza, F. Structural insight into the stereoselective inhibition of MMP-8 by enantiomeric sulfonamide phosphonates (2006), J. Med. Chem., 49, 923-931.
[Aschi 2007] Aschi, M.; Besker, N.; Re, N.; Pochetti, G.; Coletti, C.; Gallina, C.; Mazza, F. Stereoselectivity by enantiomeric inhibitors of matrix metalloproteinase-8: new insights from molecular dynamics simulations (2007), J. Med. Chem., 50, 211-218.
[Tester 2007] Tester, A.M.; Cox, J.H.; Connor, A.R.; Starr, A.E.; Dean, R.A.; Puente, X.S.; Lopez-Otin, C.; Overall, C.M. LPS responsiveness and neutrophil chemotaxis in vivo require PMN MMP-8 activity (2007), PLoS ONE, 2, e312.
[Marcaccini 2009] Marcaccini, A.M.; Novaes, A.B.; Meschiari, C.A.; Souza, S.L.; Palioto, D.B.; Sorgi, C.A.; Faccioli, L.H.; Tanus-Santos, J.E.; Gerlach, R.F. Circulating matrix metalloproteinase-8 (MMP-8) and MMP-9 are increased in chronic periodontal disease and decrease after non-surgical periodontal therapy (2009), Clin. Chim. Acta, 409, 117-122.
[Cuadrado 2009] Cuadrado, E.; Rosell, A.; Penalba, A.; Slevin, M.; Alvarez-Sabin, J.; Ortega-Aznar, A.; Montaner, J. Vascular MMP-9/TIMP-2 and neuronal MMP-10 up-regulation in human brain after stroke: a combined laser microdissection and protein array study (2009), J. Proteome Res., 8, 3191-3197.
[Williams 2009] Williams, K.E.; Olsen, D.R. Matrix metalloproteinase-1 cleavage site recognition and binding in full-length human type III collagen (2009), Matrix Biol., 28, 373-379.
[Pradhan-Palikhe 2010] Pradhan-Palikhe, P.; Vesterinen, T.; Tarkkanen, J.; Leivo, I.; Sorsa, T.; Salo, T.; Mattila, P.S. Plasma level of tissue inhibitor of matrix metalloproteinase-1 but not that of matrix metalloproteinase-8 predicts survival in head and neck squamous cell cancer (2010), Oral Oncol., 46, 514-518.
[Mazzini 2011] Mazzini, F.; Nuti, E.; Petri, A.; Rossello, A. Immobilization of matrix metalloproteinase 8 (MMP-8) for online drug screening (2011), J. Chromatogr. B, 879, 756-762.
[Quintero 2010] Quintero, P.A.; Knolle, M.D.; Cala, L.F.; Zhuang, Y.; Owen, C.A. Matrix metalloproteinase-8 inactivates macrophage inflammatory protein-1 alpha to reduce acute lung inflammation and injury in mice (2010), J. Immunol., 184, 1575-1588.
[Flynn 2010] Flynn, B.; Bhole, A.; Saeidi, N.; Liles, M.; Dimarzio, C.; Ruberti, J. Mechanical strain stabilizes reconstituted collagen fibrils against enzymatic degradation by mammalian collagenase matrix metalloproteinase 8 (MMP-8) (2010), PLoS ONE, 5, e12337.
[Schubert-Unkmeir 2010] Schubert-Unkmeir, A.; Konrad, C.; Slanina, H.; Czapek, F.; Hebling, S.; Frosch, M. Neisseria meningitidis induces brain microvascular endothelial cell detachment from the matrix and cleavage of occludin: A role for MMP-8 (2010), PLoS Pathog., 6, 1-15.
[Fang 2013] Fang, C.; Wen, G.; Zhang, L.; Lin, L.; Moore, A.; Wu, S.; Ye, S.; Xiao, Q. An important role of matrix metalloproteinase-8 in angiogenesis in vitro and in vivo (2013), Cardiovasc. Res., 99, 146-155.
[Thirkettle 2013] Thirkettle, S.; Decock, J.; Arnold, H.; Pennington, C.; Jaworski, D.; Edwards, D. Matrix metalloproteinase 8 (collagenase 2) induces the expression of interleukins 6 and 8 in breast cancer cells (2013), J. Biol. Chem., 288, 16282-16294.
[Lee 2014] Lee, E.; Han, J.; Woo, M.; Shin, J.; Park, E.; Kang, J.; Moon, P.; Baek, M.; Son, W.; Ko, Y.; Choi, J.; Kim, H. Matrix metalloproteinase-8 plays a pivotal role in neuroinflammation by modulating TNF-alpha activation (2014), J. Immunol., 193, 2384-2393.
[Hedenbjoerk-Lager 2016] Hedenbjoerk-Lager, A.; Hamberg, K.; Paeaekkoenen, V.; Tjaederhane, L.; Ericson, D. Collagen degradation and preservation of MMP-8 activity in human dentine matrix after demineralization (2016), Arch. Oral Biol., 68, 66-72 .
[Daly 2016] Daly, M.C.; Atkinson, S.J.; Varisco, B.M.; Klingbeil, L.; Hake, P.; Lahni, P.; Piraino, G.; Wu, D.; Hogan, S.P.; Zingarelli, B.; Wong, H.R. Role of matrix metalloproteinase-8 as a mediator of injury in intestinal ischemia and reperfusion (2016), FASEB J., 30, 3453-3460 .
[Gupta 2015] Gupta, N.; Gupta, N.; Gupta, A.; Khan, S.; Bansal, N. Role of salivary matrix metalloproteinase-8 (MMP-8) in chronic periodontitis diagnosis (2015), Front. Med., 9, 72-76 .
[Bian 2016] Bian, F.; Wang, C.; Tukler-Henriksson, J.; Pflugfelder, S.C.; Camodeca, C.; Nuti, E.; Rossello, A.; Li, D.Q.; de Paiva, C.S. MMP-8 is critical for dexamethasone therapy in alkali-burned corneas under dry eye conditions (2016), J. Cell. Physiol., 231, 2506-2516 .
[Atkinson 2016] Atkinson, S.J.; Varisco, B.M.; Sandquist, M.; Daly, M.N.; Klingbeil, L.; Kuethe, J.W.; Midura, E.F.; Harmon, K.; Opaka, A.; Lahni, P.; Piraino, G.; Hake, P.; Zingarelli, B.; Mortenson, J.E.; Wynn, J.L.; Wong, H.R. Matrix metalloproteinase-8 augments bacterial clearance in a juvenile sepsis model (2016), Mol. Med., 22, 455-463 .
[Han 2016] Han, J.; Lee, E.; Moon, E.; Ryu, J.; Choi, J.; Kim, H. Matrix metalloproteinase-8 is a novel pathogenetic factor in focal cerebral ischemia (2016), Mol. Neurobiol., 53, 231-239 .
[Abu Bakar 2019] Abu Bakar, A.R.; Ripen, A.M.; Merican, A.F.; Mohamad, S.B. Enzymatic inhibitory activity of Ficus deltoidea leaf extract on matrix metalloproteinase-2, 8 and 9 (2019), Nat. Prod. Res., 33, 1765-1768 .